Organism: Homo sapiens
Source: UniProt tissue, tissue

Members (2):
1. ZFP36L1, ZFP36L2

Category: Basal epidermal layer